Operon: pqiABC
Species: Escherichia coli K-12 MG1655
Database: RegulonDB 14.5
Location: 1012001-1015459, forward strand
Promoter sequences: the transcription start is the capital letter

Genes in order:
1. pqiA (b0950): intermembrane transport protein PqiA
2. pqiB (b0951): intermembrane transport protein PqiB
3. pqiC (b0952): intermembrane transport lipoprotein PqiC

Transcription units:
- pqiC. Weak evidence.
- pqiA, pqiB, pqiC, from promoter pqiAp (sigma38), start -342 from pqiA, sequence gaagccgccgcggcaaaagcagaaactgtaaaacgcagcagtagcaaactaagctataaaTtgcagcgcgaactggagcag. Strong evidence, PMID 27795327, 8899708.
- pqiA, pqiB, pqiC, from promoter pqiAp3 (sigma38), start -335 from pqiA, sequence ccgcggcaaaagcagaaactgtaaaacgcagcagtagcaaactaagctataaattgcagcGcgaactggagcagctaccgc; activated by SoxS, MarA. Strong evidence, PMID 27795327, 8899708.
- pqiA, pqiB, pqiC, from promoter pqiAp1 (sigma70), start -335 from pqiA, sequence ccgcggcaaaagcagaaactgtaaaacgcagcagtagcaaactaagctataaattgcagcGcgaactggagcagctaccgc; activated by MarA, SoxS. Strong evidence, PMID 27795327, 8899708.
- pqiA, pqiB, pqiC, from promoter pqiAp2 (sigma70), start -342 from pqiA, sequence gaagccgccgcggcaaaagcagaaactgtaaaacgcagcagtagcaaactaagctataaaTtgcagcgcgaactggagcag. Strong evidence, PMID 27795327, 8899708.
